Listeria monocytogenes entry into host cells

Organism: Homo sapiens
Source: Reactome R-HSA-8876384; GO: symbiont entry into host cell (GO:0046718)

Listeria monocytogenes is a short, gram-positive, nonspore-forming motile rod. Serotypes 1/2a, 1/2b and 4b make up more than 95% of isolates from humans, with serotype 4b causing most of the food-borne outbreaks. Listeria monocytogenes enters the body through the gastrointestinal tract after ingestion of contaminated food. The bacteria can survive food preservation procedures, such as refrigeration, low pH and high salt.
Listeria monocytogenes expresses several adhesin proteins at the cell surface that facilitate bacterial binding and entry to host cells. The bacteria can enter host cells through endocytosis mediated by binding of the bacterial InlA (internalin) protein to CDH1 (E-cadherin) at the host cell plasma membrane. Listeria monocytogenes can also enter host cells through endocytosis mediated by binding of the bacterial InlB protein to MET receptor tyrosine kinase at the host cell plasma membrane. Listeria monocytogenes proliferates inside the host cells and triggers formation of filopods, elongated protrusions of the host plasma membrane that contain bacteria. Filopods are ingested by adjacent cells, allowing Listeria monocytogenes to spread from cell to cell, invisible to the immune system of the host.
Listeria monocytogenes can cross the intestinal, blood-brain and placental barriers. In immunocompetent adults Listeria monocytogenes infection usually causes gastroenteritis. In infants infected in utero and in immunocompromised adults Listeria monocytogenes infection can result in meningoencephalitis and bacteremia (sepsis).
InlA is critical for crossing the intestinal barrier while both InlA and InlB are needed for crossing the placental barrier (Gessain et al. 2015) and, based on in vitro studies, the blood-cerebrospinal fluid barrier (Grundler et al. 2013). It seems that the intrinsic level of PI3K activity in Listeria-targeted host cells determines whether the entry depends on InlA only or InlA and InlB. The interaction of InlA with E-cadherin does not activate PI3K/AKT signaling while the interaction of InlB with the MET receptor activated the PI3K/AKT signal transduction cascade. Therefore, InlB-MET interaction may be important in tissues with low intrinsic PI3K activity (Gessain et al. 2015). Even if InlA-E-cadherin route is sufficient for bacterial entry, InlB may accelerate bacterial invasion (Pentecost et al. 2010). Cholesterol levels in host cell plasma membrane may also influence the preferred route for bacterial endocytosis (Seveau et al. 2004). In addition to InlA and InlB, many other virulence factors are involved in the Listeria monocytogenes infection cycle (Camejo et al. 2011) and will be annotated as mechanistic details become available.
For review, please refer to Bonazzi et al. 2009, Brooks et al. 2010, Camejo et al. 2011, Pizarro-Cerda et al. 2012.
PMID: 21921683, 19191787, 25624443, 15337781, 23125201, 20485518, 23376167

Part of: Bacterial Infection Pathways
Contains the pathways:
- InlA-mediated entry of Listeria monocytogenes into host cells
- InlB-mediated entry of Listeria monocytogenes into host cell

Genes (sub-pathways included) (20): CBL, CBLL1, CDH1, CTNNB1, CTNND1, EPS15, GRB2, HGS, MET, RPS27A, SH3GL1, SH3GL2, SH3GL3, SH3KBP1, SRC, STAM, STAM2, UBA52, UBB, UBC
Listeria monocytogenes EGD-e genes: inlA, inlB
Listeria monocytogenes EGD genes: inlB